Reaction: cis-4-hydroxy-L-proline:NAD+ oxidoreductase (4-oxo-L-proline forming)
KEGG reaction R07146

Equation:
cis-4-Hydroxy-L-proline + NAD+ <=> 4-Oxoproline + NADH + H+

Compounds:
- NAD+ (C00003, C21H28N7O14P2)
- NADH (C00004, C21H29N7O14P2)
- H+ (C00080, H)
- cis-4-Hydroxy-L-proline (C01015, C5H9NO3)
- 4-Oxoproline (C01877, C5H7NO3)

Substrate-product pairs:
- NAD+ / NADH (RC00001)

Enzymes:
- 4-oxoproline reductase (EC 1.1.1.104)
